CCDC82 (Homo sapiens): relations recorded in PhosphoSitePlus

CCDC82 has its phosphorylation controlled by ATR [PMID 17525332, 18077418, 19651622, 20068231, 20071362, 20164059 and 18 more].